L-methionine biosynthesis via salvage pathway in Crocosphaera subtropica (strain ATCC 51142 / BH68) (Cyanothece sp. (strain ATCC 51142))

Class: Amino-acid biosynthesis

Sub-pathway: L-methionine from S-methyl-5-thio-alpha-D-ribose 1-phosphate
Step 1 of 6: Methylthioribose-1-phosphate isomerase, gene mtnA (cce_2333), UniProt B1WQH2, EC 5.3.1.23
  5-(methylsulfanyl)-alpha-D-ribose 1-phosphate = 5-(methylsulfanyl)-D-ribulose 1-phosphate [RHEA:19989]
  Evidence for the pathway: by sequence model
